GFRA2-NRTN-RET complex
Homo sapiens, CORUM

The receptor kinase RET ist activated by forming a complex with the ligand neurturin (NRTN) and the co-receptor GFRA2 (PMID: 29284153).

Synonyms: GFRalpha2-NRTN-RET complex
Functions: protein tyrosine kinase activity; nervous system development; glial cell-derived neurotrophic factor receptor activity; signaling receptor activity
Cell line: in vitro sytem with human proteins
Purification: x-ray crystallography
Reference: PMID 31392261

Subunits (3):
- GFRA2 (GDNF family receptor alpha 2): GDNF family receptor alpha-2
- NRTN (neurturin): Neurturin
- RET (ret proto-oncogene): Proto-oncogene tyrosine-protein kinase receptor Ret
